ACVR1C+ACVR2B+CRIPTO
Organism: Homo sapiens

Ligands in cell-cell communication lists:
1. NODAL (Nodal homolog): listed by OmniPath ligrecextra